Other receptor/family
Organism: Homo sapiens
Source: HPMR, mainclass

Members (118):
1. AGR2, ASGR1, ASGR2, ATP6AP2, ATRN, BEX3, CD207, CD248, CD300LB, CD36, CD3G, CD44, CD47, CD93, CLEC10A, CLEC12A, CLEC1B, CLEC2D, CLEC4M, CLEC5A, CNTN1, COLEC12, DGCR2, FCER2, FCGR3A, FCGR3B, FOLR1, FOLR2, FOLR3, GPC1, HFE, HHIP, HMMR, IGF2R, IZUMO1, JMJD6, KIR2DL1, KIR2DL2, KIR2DL3, KIR2DL4, KIR2DS1, KIR2DS2, KIR2DS3, KIR2DS4, KIR2DS5, KIR3DL1, KIR3DL2, KIR3DS1, KLRB1, KLRC1
2. KLRC2, KLRC3, KLRC4, KLRD1, KLRF1, KLRG1, KLRK1, KREMEN1, KREMEN2, LANCL1, LAYN, LILRA1, LILRA3, LILRB1, LILRB2, LILRB3, LILRB4, LILRB5, LY75, LY96, MAGED1, MEGF11, MGRN1, MRC1, MRC2, NCR1, NCR2, NCR3, NCSTN, NECTIN1, NECTIN2, NECTIN3, NECTIN4, NRP1, NRP2, OGFR, OPCML, PLA2R1, PLAUR, PROCR, RAMP1, RAMP2, RAMP3, RELL1, RELL2, RPSA, RTN4R, SCARB1, SCARF1, SDC1
3. SDC2, SDC3, SDC4, SELL, SELP, SEZ6L2, SIGMAR1, SORT1, STAB2, STRA6, TFR2, TFRC, TGFBR3, THBD, TMEFF1, TMEM11, TREM1, TREM2